Target: KNSTRN
Organism: Homo sapiens
Identifier: Q9Y448
Protein name: Small kinetochore-associated protein

Regulation collected from pathway and interaction resources:
- AURKA (Aurora kinase A) inhibits KNSTRN [SIGNOR; PMID 22535524]
- Signalling regulators without a cited paper, each acts on KNSTRN: SRC [PhosphoSite]
- AR (Androgen receptor) regulates transcription of KNSTRN [HTRIdb; PMID 20610535]
- Phosphorylation at Tyr87 by SRC [PhosphoSite]
- Binding partners, no direction known: MAPRE1 [HINT, HuRI, IntAct; PMID 26496610, 35271311, 32296183]; MPHOSPH6 [HPRD, SPIKE; PMID 15231747, 17145710]; PALS2 [HPRD, SPIKE; PMID 15231747]; SGF29 [HINT, HuRI, IntAct; PMID 33961781, 32296183]

Intercellular roles and location: intracellular